Compound: UDP-2-acetamido-2,6-dideoxy-beta-L-arabino-hexos-4-ulose
KEGG compound C19823
Also called: UDP-2-acetamido-2,6-dideoxy-beta-L-arabino-hex-4-ulose; UDP-4-keto-6-deoxy-L-N-acetylaltrosamine

[Properties]
  Formula: C17H25N3O16P2
  Exact mass: 589.0710
  Mol weight: 589.34

[Reactions]
  UDP-N-acetyl-alpha-D-glucosamine <=> UDP-2-acetamido-2,6-dideoxy-beta-L-arabino-hexos-4-ulose + H2O (R09697, EC 4.2.1.115)
  UDP-4-amino-4,6-dideoxy-N-acetyl-beta-L-altrosamine + 2-Oxoglutarate <=> UDP-2-acetamido-2,6-dideoxy-beta-L-arabino-hexos-4-ulose + L-Glutamate (R09825, EC 2.6.1.92)
  UDP-2-acetamido-2,6-dideoxy-beta-L-talose + NADP+ <=> UDP-2-acetamido-2,6-dideoxy-beta-L-arabino-hexos-4-ulose + NADPH + H+ (R10665, EC 1.1.1.367)
  UDP-2-acetamido-2,6-dideoxy-beta-L-arabino-hexos-4-ulose <=> UDP-2-acetamido-2,6-dideoxy-beta-L-lyxo-4-hexulose (R12553, EC 1.1.1.367, 1.1.1.-)
  UDP-2-acetamido-2,6-dideoxy-beta-L-arabino-hexos-4-ulose <=> UDP-2-acetamido-4-dehydro-2,6-dideoxyglucose (R12554, EC 5.1.3.-)
  UDP-2-acetamido-2,6-dideoxy-beta-L-arabino-hexos-4-ulose + L-Glutamate <=> UDP-4-amino-4,6-dideoxy-N-acetyl-beta-L-idosamine + 2-Oxoglutarate (R12606, EC 2.6.1.-)

[Pathways]
  O-Antigen nucleotide sugar biosynthesis (map00541)
  Metabolic pathways (map01100)
  Biosynthesis of nucleotide sugars (map01250)

[Modules]
  UDP-L-FucNAc biosynthesis, UDP-GlcNAc => UDP-L-FucNAc (M00923)
  CMP-Pse5Ac7Ac biosynthesis, UDP-GlcNAc => CMP-Pse5Ac7Ac (M01007)
  CMP-8eLeg5Ac7Ac biosynthesis, UDP-GlcNAc => CMP-8eLeg5Ac7Ac (M01008)

[Comment]
  UDP-2-acetamido-2,6-dideoxy-beta-L-arabino-hex-4-ulose is named incorrectly.

[Cross-references]
  PubChem: 135626290
